Reaction: beta-D-glucose 6-phosphate (MNXM1105856) + hydroquinone (MNXM376) = arbutin 6-phosphate (MNXM2806) + H2O (WATER)
Mass and charge balanced.

The same reaction in each source database:
- BiGG: Hydroquinone + Beta D glucose 6 phosphate C6H11O9P = Arbutin 6-phosphate + H2O H2O
- KEGG: Arbutin 6-phosphate + H2O <=> Hydroquinone + beta-D-Glucose 6-phosphate
- MetaCyc: arbutin 6-phosphate + H2O => beta-D-glucose 6-phosphate + hydroquinone
- Rhea: arbutin 6-phosphate + H2O = beta-D-glucose 6-phosphate + hydroquinone
- SABIO-RK: H2O + Arbutin 6-phosphate = beta-D-Glucose 6-phosphate + Hydroquinone
- ModelSEED: H2O + Arbutin-6P = Quinol + beta-D-Glucose 6-phosphate
- VMH: Water + Arbutin 6-phosphate => beta-D-glucose 6-phosphate + Hydroquinone

Names: Arbutin 6-phosphate glucohydrolase; arbutin 6-phosphate glucohydrolase; R05133; 6-phospho-beta-glucosidase
EC numbers: 3.2.1.86 (6-phospho-beta-glucosidase); 3.2.1.M25
Source identifiers: BiGG AB6PGH_1, KEGG R05133, MetaCyc RXN0-5295, Rhea 28510, SABIO-RK 4753, ModelSEED rxn03481, VMH AB6PGH2
MetaNetX MNXR109344
